MNXR199856: reaction in the MetaNetX namespace

Reaction: GDP (MNXM1103285) + 4-O-(beta-D-mannosyl)-erythritol (MNXM1559768) + H(+) (MNXM1) = GDP-alpha-D-mannose (MNXM1104188) + erythritol (MNXM1371602)
Mass and charge balanced.
Compounds:
- GDP (MNXM1103285; chebi:58189), C10H12N5O11P2, charge -3, SMILES NC1=NC2=C(N=CN2[C@@H]2O[C@H](COP(=O)([O-])OP(=O)([O-])[O-])[C@@H](O)[C@H]2O)C(=O)N1
- 4-O-(beta-D-mannosyl)-erythritol (MNXM1559768; metacycM:CPD-25644), C10H20O9, charge 0, SMILES OC[C@@H](O)[C@@H](O)CO[C@@H]1O[C@H](CO)[C@@H](O)C(O)[C@@H]1O
- H(+) (MNXM1; mnx:PROTON), H, charge 1, SMILES [H+]
- GDP-alpha-D-mannose (MNXM1104188; chebi:57527), C16H23N5O16P2, charge -2, SMILES NC1=NC2=C(N=CN2[C@@H]2O[C@H](COP(=O)([O-])OP(=O)([O-])O[C@H]3O[C@H](CO)[C@@H](O)[C@H](O)[C@@H]3O)[C@@H](O)[C@H]2O)C(=O)N1
- erythritol (MNXM1371602; chebi:17113), C4H10O4, charge 0, SMILES OC[C@@H](O)[C@@H](O)CO
EC numbers: 2.4.1

The same reaction in each source database:
- MetaCyc RXN-23181: GDP-alpha-D-mannose + erythritol => 4-O-(beta-D-mannosyl)-erythritol + GDP + H+
